indole-3-acetate biosynthesis III (bacteria) (PWY-3161)

Organism: Pseudomonas aeruginosa PAO1
Source: PAMDB

Proteins
probable amidase (PA4342); hypothetical protein (PA4163); aliphatic amidase (amiE, PA3366); probable amidase (PA0704); probable amidase (PA0202)

Metabolites
indole-3-acetate; ammonium; L-tryptophan; oxygen; indole-3-acetamide; H2O; CO2